Pathway: pyrroloquinoline quinone biosynthesis
Organism: Xanthomonas campestris pv. campestris (strain B100)

Class: Cofactor biosynthesis

Member: Coenzyme PQQ synthesis protein B, gene pqqB (xcc-b100_1215), UniProt B0RQ28
  Function: May be involved in the transport of PQQ or its precursor to the periplasm.
  Evidence for the pathway: by sequence model
Member: Pyrroloquinoline-quinone synthase, gene pqqC (xcc-b100_1214), UniProt B0RQ27, EC 1.3.3.11
  6-(2-amino-2-carboxyethyl)-7,8-dioxo-1,2,3,4,7,8-hexahydroquinoline-2,4-dicarboxylate + 3 O2 = pyrroloquinoline quinone + 2 H2O2 + 2 H2O + H(+) [RHEA:10692]
  Function: Ring cyclization and eight-electron oxidation of 3a-(2-amino-2-carboxyethyl)-4,5-dioxo-4,5,6,7,8,9-hexahydroquinoline-7,9-dicarboxylic-acid to PQQ.
  Evidence for the pathway: by sequence model
Member: PqqA binding protein, gene pqqD (xcc-b100_1213), UniProt B0RQ26
  Function: Functions as a PqqA binding protein and presents PqqA to PqqE, in the pyrroloquinoline quinone (PQQ) biosynthetic pathway.
  Evidence for the pathway: by sequence model
Member: PqqA peptide cyclase, gene pqqE (xcc-b100_1212), UniProt B0RQ25, EC 1.21.98.4
  [PQQ precursor protein] + S-adenosyl-L-methionine = E-Y cross-linked-[PQQ precursor protein] + 5'-deoxyadenosine + L-methionine + H(+) [RHEA:56836]
  Cofactors: [4Fe-4S] cluster
  Evidence for the pathway: by sequence model
